# Natural killer cell mediated cytotoxicity
KEGG reference pathway map04650
Class: Organismal Systems > Immune system

Natural killer (NK) cells are lymphocytes of the innate immune system that are involved in early defenses against both allogeneic (nonself) cells and autologous cells undergoing various forms of stress, such as infection with viruses, bacteria, or parasites or malignant transformation. Although NK cells do not express classical antigen receptors of the immunoglobulin gene family, such as the antibodies produced by B cells or the T cell receptor expressed by T cells, they are equipped with various receptors whose engagement allows them to discriminate between target and nontarget cells. Activating receptors bind ligands on the target cell surface and trigger NK cell activation and target cell lysis. However Inhibitory receptors recognize MHC class I molecules (HLA) and inhibit killing by NK cells by overruling the actions of the activating receptors. This inhibitory signal is lost when the target cells do not express MHC class I and perhaps also in cells infected with virus, which might inhibit MHC class I exprssion or alter its conformation. The mechanism of NK cell killing is the same as that used by the cytotoxic T cells generated in an adaptive immune response; cytotoxic granules are released onto the surface of the bound target cell, and the effector proteins they contain penetrate the cell membrane and induce programmed cell death.

[Interactions and regulation]
  The complex of KLRD1 + KLRC1 activates PTPN6 and PTPN11.
  PTPN11 inhibits VAV, LCP2 and LAT/LAT2 by dephosphorylation.
  LCP2 activates GRB2.
  GRB2 activates SOS.
  SOS activates HRAS/KRAS/NRAS.
  HRAS/KRAS/NRAS activates BRAF/RAF1/ARAF.
  BRAF/RAF1/ARAF activates MAP2K1/MAP2K2 by phosphorylation.
  MAP2K1/MAP2K2 activates ERK by phosphorylation.
  ERK acts indirectly on TNF, CSF2 and IFNG.
  IFNG activates IFNGR1/IFNGR2 and IFNAR1 group (IFNAR1, IFNAR2, IFNGR1, IFNGR2).
  IFNGR1/IFNGR2 acts indirectly on TNFRSF6.
  IFNAR1 group acts indirectly on TNFSF10.
  TNFSF10 activates TNFRSF10A_B.
  VAV activates RAC1/RAC2/RAC3.
  RAC1/RAC2/RAC3 activates PAK1.
  PAK1 activates MAP2K1/MAP2K2 by phosphorylation.
  LAT/LAT2 activates GRB2.
  PTPN6 inhibits VAV, LCP2 and LAT/LAT2 by dephosphorylation.
  ICAM1/ICAM2 activates the complex of ITGAL + ITGB2.
  ICAM1/ICAM2 activates the complex of ITGB2 + ITGAL.
  The complex of ITGB2 + ITGAL activates PTK2B and VAV.
  PTK2B activates RAC1/RAC2/RAC3.
  LCK activates TYROBP by phosphorylation.
  TYROBP activates ZAP70 and SYK.
  TYROBP binds the complex of KLRD1 + KLRC2_3 and NCR2.
  SYK activates PIK3CA_B_D/PIK3R1_2_3 and SHC1 group (SHC1, SHC2, SHC3, SHC4).
  SYK activates LCP2, LAT/LAT2 and LAT by phosphorylation.
  SHC1 group activates GRB2.
  PIK3CA_B_D/PIK3R1_2_3 activates RAC1/RAC2/RAC3.
  LAT activates GRB2 and PLCG1/PLCG2.
  ZAP70 activates PIK3CA_B_D/PIK3R1_2_3 and SHC1 group.
  ZAP70 activates LCP2, LAT/LAT2 and LAT by phosphorylation.
  SH3BP2 binds VAV and PLCG1/PLCG2.
  PLCG1/PLCG2 activates VAV.
  IGH activates FCGR3.
  HA activates NCR1.
  FYN activates TYROBP, FCER1G and CD3Z by phosphorylation.
  CD3Z activates ZAP70 and SYK.
  CD3Z binds NCR1, FCGR3 and NCR3.
  FCER1G activates ZAP70 and SYK.
  FCER1G binds NCR1, FCGR3 and NCR3.
  RAET1 activates KLRK1.
  MIC activates KLRK1.
  ULBP activates KLRK1.
  CD48 activates CD244.
  CD244 activates SH2D1B, SH2D1A and LAT.
  SH2D1A activates FYN.
  FYN activates CD244 by phosphorylation.
  HCST activates PLCG1/PLCG2, PIK3CA_B_D/PIK3R1_2_3 and GRB2.
  HCST binds KLRK1.
  PPP3C/PPP3R activates NFATC2/NFATC1 by dephosphorylation.
  NFATC2/NFATC1 acts indirectly on TNF and CSF2.
  IFNG/IFNA/IFNB activates IFNAR1 group.
  TNFSF6 activates TNFRSF6.
  GZMB activates CASP3 and BID.

[Orthologs on the map]
  phosphatidylinositol-4,5-bisphosphate 3-kinase catalytic subunit alpha/beta/delta (PIK3CA_B_D, K00922) [EC 2.7.1.153]: human PIK3CA, PIK3CB, PIK3CD, PIK3CG
  phosphatidylinositol phospholipase C, gamma-1 (PLCG1, K01116) [EC 3.1.4.11]: human PLCG1
  granzyme B (GZMB, K01353) [EC 3.4.21.79]: human GZMB
  caspase 3 (CASP3, K02187) [EC 3.4.22.56]: human CASP3
  phosphoinositide-3-kinase regulatory subunit alpha/beta/delta (PIK3R1_2_3, K02649): human P3R3URF-PIK3R3, PIK3R5, PIK3R1, PIK3R2, PIK3R3
  classical protein kinase C alpha type (PRKCA, K02677) [EC 2.7.11.13]: human PRKCA, PRKCB, PRKCG; budding yeast PKC1
  GTPase HRas (HRAS, K02833): human HRAS
  son of sevenless (SOS, K03099): human SOS1, SOS2; budding yeast CDC25
  tumor necrosis factor superfamily, member 2 (TNF, TNFA, K03156): human TNF
  serine/threonine-protein phosphatase 2B catalytic subunit (PPP3C, CNA, K04348) [EC 3.1.3.16]: human PPP3CA, PPP3CB, PPP3CC; budding yeast CNA1, CMP2
  growth factor receptor-bound protein 2 (GRB2, K04364): human GRB2
  B-Raf proto-oncogene serine/threonine-protein kinase (BRAF, K04365) [EC 2.7.11.1]: human BRAF
  RAF proto-oncogene serine/threonine-protein kinase (RAF1, K04366) [EC 2.7.11.1]: human RAF1
  mitogen-activated protein kinase kinase 1 (MAP2K1, MEK1, K04368) [EC 2.7.12.2]: human MAP2K1
  mitogen-activated protein kinase kinase 2 (MAP2K2, MEK2, K04369) [EC 2.7.12.2]: human MAP2K2
  mitogen-activated protein kinase 1/3 (ERK, MAPK1_3, K04371) [EC 2.7.11.24]: human MAPK1, MAPK3; budding yeast FUS3, KSS1
  tumor necrosis factor ligand superfamily member 6 (TNFSF6, FASL, K04389): human FASLG
  tumor necrosis factor receptor superfamily member 6 (TNFRSF6, FAS, K04390): human FAS
  Ras-related C3 botulinum toxin substrate 1 (RAC1, K04392): human RAC1
  p21-activated kinase 1 (PAK1, K04409) [EC 2.7.11.1]: human PAK1; budding yeast STE20
  nuclear factor of activated T-cells, cytoplasmic 1 (NFATC1, NFAT2, K04446): human NFAT5, NFATC1, NFATC2, NFATC3, NFATC4
  interferon gamma (IFNG, K04687): human IFNG
  tumor necrosis factor ligand superfamily member 10 (TNFSF10, TRAIL, K04721): human TNFSF10
  tumor necrosis factor receptor superfamily member 10A/B (TNFRSF10A_B, TRAILR1_2, K04722): human TNFRSF10D, TNFRSF10C, TNFRSF10B, TNFRSF10A
  BH3 interacting domain death agonist (BID, K04726): human BID
  interferon receptor 1 (IFNAR1, K05130): human IFNAR1
  interferon receptor 2 (IFNAR2, K05131): human IFNAR2
  interferon gamma receptor 1 (IFNGR1, CD119, K05132): human IFNGR1
  interferon gamma receptor 2 (IFNGR2, K05133): human IFNGR2
  interferon alpha (IFNA, K05414): human IFNA1, IFNA2, IFNA4, IFNA5, IFNA6, IFNA7, IFNA8, IFNA10, IFNA13, IFNA14, IFNA16, IFNA17, IFNA21
  interferon beta (IFNB, K05415): human IFNB1
  granulocyte-macrophage colony-stimulating factor (CSF2, GMCSF, K05427): human CSF2
  tyrosine-protein phosphatase non-receptor type 6 (PTPN6, SHP1, K05697) [EC 3.1.3.48]: human PTPN6
  tyrosine-protein kinase Fyn (FYN, K05703) [EC 2.7.10.2]: human FYN
  integrin alpha L (ITGAL, CD11a, K05718): human ITGAL
  guanine nucleotide exchange factor VAV (VAV, K05730): human VAV3, VAV1, VAV2
  spleen tyrosine kinase (SYK, K05855) [EC 2.7.10.2]: human SYK
  lymphocyte cell-specific protein tyrosine kinase (LCK, K05856) [EC 2.7.10.2]: human LCK
  phosphatidylinositol phospholipase C, gamma-2 (PLCG2, K05859) [EC 3.1.4.11]: human PLCG2
  focal adhesion kinase 2 (PTK2B, FAK2, K05871) [EC 2.7.10.2]: human PTK2B
  serine/threonine-protein phosphatase 2B regulatory subunit (PPP3R, CNB, K06268): human CHP1, PPP3R1, PPP3R2, CHP2; budding yeast CNB1
  SHC-transforming protein 1 (SHC1, K06279): human SHC2, SHC4, SHC3, SHC1
  CD3Z antigen, zeta polypeptide (CD3Z, CD247, K06453): human CD247
  low affinity immunoglobulin gamma Fc receptor III (FCGR3, CD16, K06463): human FCGR3B, FCGR3A
  integrin beta 2 (ITGB2, CD18, K06464): human ITGB2
  CD48 antigen (CD48, BCM1, K06479): human CD48
  intercellular adhesion molecule 1 (ICAM1, CD54, K06490): human ICAM1
  killer cell lectin-like receptor subfamily D member 1 (KLRD1, CD94, K06516): human KLRD1
  intercellular adhesion molecule 2 (ICAM2, CD102, K06523): human ICAM2
  killer cell lectin-like receptor subfamily C1 (KLRC1, NKG2A, K06541): human KLRC1
  natural killer cell receptor 2B4 (CD244, K06582): human CD244
  killer cell lectin-like receptor subfamily K member 1 (KLRK1, CD314, K06728): human KLRC4-KLRK1, KLRK1
  natural cytotoxicity triggering receptor 1 (NCR1, CD335, K06741): human NCR1
  natural cytotoxicity triggering receptor 2 (NCR2, CD336, K06742): human NCR2
  natural cytotoxicity triggering receptor 3 (NCR3, CD337, K06743): human NCR3
  immunoglobulin heavy chain (IGH, K06856): human IGH
  tyrosine-protein phosphatase non-receptor type 11 (PTPN11, SHP2, K07293) [EC 3.1.3.48]: human PTPN11
  tyrosine-protein kinase ZAP-70 (ZAP70, K07360) [EC 2.7.10.2]: human ZAP70
  lymphocyte cytosolic protein 2 (LCP2, K07361): human LCP2
  linker for activation of T cells family member 1 (LAT, K07362): human LAT
  perforin 1 (PRF1, K07818): human PRF1
  GTPase KRas (KRAS, KRAS2, K07827): human KRAS; budding yeast RAS2, RAS1
  GTPase NRas (NRAS, K07828): human NRAS
  Ras-related C3 botulinum toxin substrate 2 (RAC2, K07860): human RAC2
  Ras-related C3 botulinum toxin substrate 3 (RAC3, K07861): human RAC3
  high affinity immunoglobulin epsilon receptor subunit gamma (FCER1G, K07983): human FCER1G
  SH3-domain binding protein 2 (SH3BP2, K07984): human SH3BP2
  MHC class I-related protein (MIC, K07985): human MICA, MICB
  UL16 binding protein (ULBP, K07986): human ULBP3, ULBP2, ULBP1
  retinoic acid early transcript 1 (RAET1, K07987): human RAET1E, RAET1L, RAET1G
  hematopoietic cell signal transducer (HCST, DAP10, K07988): human HCST
  SH2 domain-containing protein 1B (SH2D1B, EAT2, K07989): human SH2D1B
  SH2 domain-containing protein 1A (SH2D1A, SAP, K07990): human SH2D1A
  TYRO protein tyrosine kinase binding protein (TYROBP, DAP12, K07992): human TYROBP
  A-Raf proto-oncogene serine/threonine-protein kinase (ARAF, ARAF1, K08845) [EC 2.7.11.1]: human ARAF
  nuclear factor of activated T-cells, cytoplasmic 2 (NFATC2, NFAT1, K17332): human NFATC2
  SHC-transforming protein 2 (SHC2, K17447): human SHC2
  SHC-transforming protein 3 (SHC3, K17448): human SHC3
  SHC-transforming protein 4 (SHC4, K17449): human SHC4
  Influenza A virus hemagglutinin (HA, K19251)
  classical protein kinase C beta type (PRKCB, K19662) [EC 2.7.11.13]: human PRKCB
  classical protein kinase C gamma type (PRKCG, K19663) [EC 2.7.11.13]: human PRKCG
  killer cell lectin-like receptor subfamily C2/3 (KLRC2_3, NKG2C_E, K24233): human KLRC2, KLRC3
  linker for activation of T-cells family member 2 (LAT2, LAB, K26356): human LAT2

[Compounds]
  Calcium cation (C00076)
  Diacylglycerol (C00165)
  D-myo-Inositol 1,4,5-trisphosphate (C01245)
  Phosphatidylinositol-3,4,5-trisphosphate (C05981)

[Related pathways]
  MAPK signaling pathway (map04010)
  Calcium signaling pathway (map04020)
  Cytokine-cytokine receptor interaction (map04060)
  Apoptosis (map04210)
  JAK-STAT signaling pathway (map04630)

[Cross-references]
  GO: 0042267

[References]
  Chiesa S et al. Coordination of activating and inhibitory signals in natural killer cells. Mol Immunol 42:477-84 (2005) doi:10.1016/j.molimm.2004.07.030
  Maghazachi AA. Insights into seven and single transmembrane-spanning domain receptors and their signaling pathways in human natural killer cells. Pharmacol Rev 57:339-57 (2005) doi:10.1124/pr.57.3.5
  Vivier E et al. Natural killer cell signaling pathways. Science 306:1517-9 (2004) doi:10.1126/science.1103478
  Colucci F et al. Natural killer cell activation in mice and men: different triggers for similar weapons? Nat Immunol 3:807-13 (2002) doi:10.1038/ni0902-807
  Perussia B. Signaling for cytotoxicity. Nat Immunol 1:372-4 (2000) doi:10.1038/80808
  Smyth MJ et al. Activation of NK cell cytotoxicity. Mol Immunol 42:501-10 (2005) doi:10.1016/j.molimm.2004.07.034
  Djeu JY et al. A view to a kill: signals triggering cytotoxicity. Clin Cancer Res 8:636-40 (2002)
  Smyth MJ et al. Nature's TRAIL--on a path to cancer immunotherapy. Immunity 18:1-6 (2003) doi:10.1016/S1074-7613(02)00502-2
  Colonna M. Fine-tuning NK cell responses: it's a family affair. Nat Immunol 6:961-2 (2005) doi:10.1038/ni1005-961
  Bonnema JD and Leibson PJ. Signal transduction during NK cell activation. Chem Immunol 64:28-43 (1996) PMID:8942070
  Tassi I et al. Phospholipase C-gamma 2 is a critical signaling mediator for murine NK cell activating receptors. J Immunol 175:749-54 (2005) doi:10.4049/jimmunol.175.2.749
  Rao A et al. Transcription factors of the NFAT family: regulation and function. Annu Rev Immunol 15:707-47 (1997) PMID:9143705
  Wu J and Lanier LL. Natural killer cells and cancer. Adv Cancer Res 90:127-56 (2003) doi:10.1016/S0065-230X(03)90004-2
  Cerwenka A and Lanier LL. Natural killer cells, viruses and cancer. Nat Rev Immunol 1:41-9 (2001) doi:10.1038/35095564
  Blott EJ and Griffiths GM. Secretory lysosomes. Nat Rev Mol Cell Biol 3:122-31 (2002) doi:10.1038/nrm732
  Lieberman J. The ABCs of granule-mediated cytotoxicity: new weapons in the arsenal. Nat Rev Immunol 3:361-70 (2003) doi:10.1038/nri1083
  Lord SJ et al. Granzyme B: a natural born killer. Immunol Rev 193:31-8 (2003) doi:10.1034/j.1600-065X.2003.00044.x
  Liu D et al. Rapid biogenesis and sensitization of secretory lysosomes in NK cells mediated by target-cell recognition. Proc Natl Acad Sci U S A 102:123-7 (2005) doi:10.1073/pnas.0405737102
  Trotta R et al. Dependence of both spontaneous and antibody-dependent, granule exocytosis-mediated NK cell cytotoxicity on extracellular signal-regulated kinases. J Immunol 161:6648-56 (1998) PMID:9862693
  Jevremovic D et al. Regulation of NK cell-mediated cytotoxicity by the adaptor protein 3BP2. J Immunol 166:7219-28 (2001) doi:10.4049/jimmunol.166.12.7219
  PubMed ids linked to this entry: 11062493, 11390470, 11836514, 11895890, 11905813, 12205470, 12530970, 12752668, 12766758, 14710949, 15567854, 15607802, 15607806, 15618404, 16002670, 16109839, 16177799, 9862693, 8942070, 9143705
